Pathway: molybdopterin biosynthesis
Organism: Bacillus cereus (strain Q1)

Class: Cofactor biosynthesis

Member: Cyclic pyranopterin monophosphate synthase, gene moaC (BCQ_4538), UniProt B9J1C6, EC 4.6.1.17
  (8S)-3',8-cyclo-7,8-dihydroguanosine 5'-triphosphate = cyclic pyranopterin phosphate + diphosphate [RHEA:49580]
  Function: Catalyzes the conversion of (8S)-3',8-cyclo-7,8-dihydroguanosine 5'-triphosphate to cyclic pyranopterin monophosphate (cPMP).
  Evidence for the pathway: by sequence model
